Igf2bp2 (MGI:MGI:1890358)
Organism: Mus musculus
Type: Gene Ontology causal activity model

Activities:
1. translation regulator activity, enabled by Igf2bp2 [mutant phenotype: PMID 25863250]
   occurs in: brown adipocyte [PMID 25863250]
   part of: negative regulation of translation (input Ucp1) [PMID 25863250]
2. activity of Igf2bp2 [mutant phenotype: PMID 25863250]
   is causally upstream of or within energy homeostasis [mutant phenotype: PMID 25863250]
3. activity of Igf2bp2 [mutant phenotype: PMID 25863250]
   is causally upstream of or within cold-induced thermogenesis [mutant phenotype: PMID 25863250]
4. mRNA 5'-UTR binding, enabled by Igf2bp2 [direct assay: PMID 25863250]
5. mRNA 3'-UTR binding, enabled by Igf2bp2 [direct assay: PMID 25863250]

Gene products: Igf2bp2, Ucp1